Compound: Sulfisoxazole
KEGG compound C07318

Properties
Formula: C11H13N3O3S
Exact mass: 267.0678
Mol weight: 267.31

Comment
Same as: D00450

Cross-references
CAS: 127-69-5
PubChem: 9526
ChEBI: 102484
NIKKAJI: J4.409A
